AnkA, CRY tRNA-dependent cyclodipeptide synthase (MITE MITE0000140; uniprot A0A397HK51, genpept RHZ63462.1)

Organism: Aspergillus thermomutatus (Neosartorya pseudofischeri)
Entry retired

Reaction 1: other
  NC(Cc1ccc(O)cc1)C(=O)O.NC(N)=NCCCC(N)C(=O)O => NC(N)=NCCCC1NC(=O)C(Cc2ccc(O)cc2)NC1=O [intermediate]
  reaction SMARTS: [#7:1]-[#6:2](-[#6:11](-[#8:13])=[#8:12])-[#6:3]-[#6:4]1:[#6:10]:[#6:9]:[#6:7](-[#8:8]):[#6:6]:[#6:5]:1.[#7:14]-[#6:15](=[#7:17]-[#6:18]-[#6:19]-[#6:20]-[#6:21](-[#6:23](-[#8:25])=[#8:24])-[#7:22])-[#7:16]>>[#6:2]1(-[#7:1]-[#6:23](=[#8:24])-[#6:21](-[#7:22]-[#6:11]-1=[#8:12])-[#6:20]-[#6:19]-[#6:18]-[#7:17]=[#6:15](-[#7:14])-[#7:16])-[#6:3]-[#6:4]1:[#6:10]:[#6:9]:[#6:7](-[#8:8]):[#6:6]:[#6:5]:1
  Rhea 79847
  evidence: Heterologous expression; doi:10.1038/s41589-022-01246-6

References: doi:10.1038/s41589-022-01246-6